fam53b (ZFIN:ZDB-GENE-040426-2495)
GO-CAM causal activity model. Organism: Danio rerio.

Annotated activities:
- fam53b acts causally upstream of or within fin regeneration [mutant phenotype: PMID 19014929]
- fam53b acts causally upstream of or within protein import into nucleus [mutant phenotype: PMID 25183871]
- fam53b acts causally upstream of or within axon extension [mutant phenotype: PMID 24513284]
- fam53b acts causally upstream of or within positive regulation of canonical Wnt signaling pathway [mutant phenotype: PMID 25183871]
- fam53b has no recorded molecular function [no data found: GO_REF:0000015]